Binding of inhibitor to mitochondrial complex III leads to Inhibition, Mitochondrial complex III
Key event relationship 1944, AOP-Wiki
Upstream event: Binding of inhibitor to mitochondrial complex III
Downstream event: Inhibition, Mitochondrial complex III

Part of:
- Mitochondrial complex inhibition leading to liver injury (AOP 273)